Relations of Homo sapiens LATS2 in HumanCyc, through Pathway Commons
These relations were computed from reaction records, so a cited paper may support only one of the underlying steps.

LATS2 catalyses a step that follows the step catalysed by OGA [PMID 11788610].